Organism: Komagataeibacter sucrofermentans (strain ATCC 700178 / DSM 15973 / CECT 7291 / JCM 9730 / LMG 18788 / BPR 2001) (Acetobacter xylinus subsp. sucrofermentans)

Member: Cellulose synthase catalytic subunit [UDP-forming], gene bcsA, UniProt O82859, EC 2.4.1.12
  [(1->4)-beta-D-glucosyl](n) + UDP-alpha-D-glucose = [(1->4)-beta-D-glucosyl](n+1) + UDP + H(+) [RHEA:19929]
  Cofactors: Mg(2+)
  Regulation: Activated by bis-(3'-5') cyclic diguanylic acid (c-di-GMP).
  Location: Cell inner membrane; Multi-pass membrane protein
  Function: Catalytic subunit of cellulose synthase. It polymerizes uridine 5'-diphosphate glucose to cellulose. The thick cellulosic mats generated by this enzyme probably provide a specialized protective environment to the bacterium (By similarity).
Member: Cyclic di-GMP-binding protein, gene bcsB, UniProt O82860
  Location: Cell inner membrane; Single-pass type I membrane protein
  Function: Binds the cellulose synthase activator, bis-(3'-5') cyclic diguanylic acid (c-di-GMP).
Member: Cellulose synthase operon protein C, gene bcsC, UniProt O82861
  Location: Cell outer membrane; Peripheral membrane protein
  Function: Required for maximal bacterial cellulose synthesis. It may be involved in the formation of a membrane complex for extrusion of the cellulose product (By similarity).
Member: Cellulose synthase operon protein D, gene bcsD, UniProt P0DTX1
  Function: May have a major role in the perfection of crystallization, involved either in the pore structure itself or in the organization of the pores within the linear array of terminal synthesizing complexes (TCs).

Pathway: bacterial cellulose biosynthesis (glycan metabolism) in Komagataeibacter sucrofermentans (strain ATCC 700178 / DSM 15973 / CECT 7291 / JCM 9730 / LMG 18788 / BPR 2001) (Acetobacter xylinus subsp. sucrofermentans).
